Schematic model for the cold response pathway in plants
A Computational Model for the Cold Response Pathway in Plants. Ruqiang Zhang, et al. Front Physiol. 2020;11:591073. PMC7674828, F1

Schematic model for the cold response pathway in plants. As explained in further detail in “The Cold Response Pathway: Brief Overview of Experimental Aspects” section, the plasma membrane is thought to be the primary target of cold sensing and the starting point for transmission of the cold signal into the nucleus. The cold stress (symbolized by a snowflake) initiates a transient increase in Ca2+, which takes the form of a single Ca2+ pulse or of a train of high-frequency Ca2+ oscillations. The cold response pathway reacts to the cold stress by the expression of C-repeat-binding factors (CBFs, notably CBF3) that control the resistance of plants to cold stress through the expression of cold-regulated (COR) genes. For the sake of clarity, not all reaction steps are indicated in the scheme. Steps colored in blue and red denote reactions or interactions which contribute to enhance or inhibit CBF3 expression, respectively. Upon activation by calmodulin (CaM), plasma membrane Ca2+-regulated kinases (CRLK1/2) positively regulate cold-induced gene expression, through the MPK6 and MPK4 pathway. The cold signal activates the MPK4-MPK6 cascade to regulate freezing tolerance, through phosphorylation of ICE1. A receptor-like cytoplasmic kinase cold-responsive protein kinase 1 (CRPK1) is activated by low temperature stress and phosphorylates 14-3-3 proteins; in the absence of direct evidence (hence the question mark), we assume that this activation, as for CRLK1, is mediated by CaM (see “CBF Signaling” section). To keep the scheme simple, we do not show the active forms CRLK1a and CRPK1a resulting from the bimolecular activation of CRLK1 and CRPK1 by CaM. The key components of CBF-dependent signaling, ICE1 and CBF, are modulated through post-translational modifications. Phosphorylated MPK6 mediates the phosphorylation of ICE1, which leads to increased ICE1 degradation via ubiquitination; the latter process is enhanced by the high expression of the osmotically responsive gene1 (HOS1). The 14-3-3 protein kinase phosphorylates CBF3 and, thereby, facilitates the ubiquitin-mediated degradation of CBF3. Cold stress induces the accumulation of CBF proteins, which elicit the expression of ZAT12. The latter factor exerts a negative feedback on the transcription of CBF3 mRNA.
